Organism: Homo sapiens
Source: UniProt tissue, tissue

Members (2):
FGF2, STARD13

Category: Hepatocellular carcinoma cells